Reaction: orotate + a quinol = (S)-dihydroorotate + a quinone
Mass and charge balanced.
Compounds:
- orotate (MNXM235; chebi:30839), C5H3N2O4, charge -1, SMILES O=C1C=C(C(=O)[O-])NC(=O)N1
- a quinol (MNXM56807; chebi:24646), C6H2O2*4, charge 0, SMILES [*]C1=C([*])C(O)=C([*])C([*])=C1O
- (S)-dihydroorotate (MNXM252; chebi:30864), C5H5N2O4, charge -1, SMILES O=C1C[C@@H](C(=O)[O-])NC(=O)N1
- a quinone (MNXM740099; chebi:132124), C6O2*4, charge 0, SMILES [*]C1=C([*])C(=O)C([*])=C([*])C1=O

The same reaction in each source database:
- Rhea: (S)-dihydroorotate + a quinone = orotate + a quinol

Names: dihydroorotate dehydrogenase (quinone)
EC numbers: 1.3.5.2 (dihydroorotate dehydrogenase (quinone))
Source identifiers: Rhea 30187
MetaNetX MNXR166633
